PHOSPHO-CHEB (cpd29495) in ModelSEED biochemistry

Formed in:
- CHEB-MONOMER + MONOMER0-4206 <=> PHOSPHO-CHEB + PROTEIN-CHEA (rxn28778)
Consumed in:
- PHOSPHO-CHEB <=> Phosphate + CHEB-MONOMER (rxn27754)